Caption: Hypothetical scheme of α-T trafficking and hepatic catabolism and disposition. MetS-associated inflammation and oxidative damage may decrease (−) or increase (+) pathways, which are indicated by dotted lines, to decrease vitamin E status. A portion of the dietary α-T is absorbed, and the remainder is excreted in the feces. Enterocytes secrete chylomicrons are enriched with α-T and, to a lesser extent, are enriched in individuals with MetS (), possibly as a result of enterocytes trapping α-T in lipid droplets, which occurs in obese individuals (). The liver takes up the α-T–containing chylomicron remnants. Hepatic α-T has several possible fates. α-TTP can facilitate α-T’s transfer to VLDL, which is enriched with α-T to a lesser extent in MetS (). Secreted VLDL is metabolized to LDL and HDL in the circulation (); all mechanisms for lipid delivery to tissues can transport α-T to extrahepatic tissues and facilitate its return to the liver (). Plasma α-T disappearance is slower, and α-T enrichment in both LDL and HDL occurs to a lesser extent, in adults with MetS (). Hepatic α-T can be excreted in bile, but whether this pathway is affected by MetS is unknown. However, data from the current study indicate that MetS limits the hepatic metabolism of α-T to α-CEHC, which can be secreted in bile for fecal excretion or secreted into plasma, transported to the kidney, and excreted in urine, as reviewed by Traber (). Alternatively, hepatic α-T can be sequestered in steatotic hepatocytes, which is consistent with the observation that MetS patients are frequently afflicted by nonalcoholic fatty liver disease (). Hepatic α-T can also be oxidized to the α-T●, which is consistent with increased inflammation and oxidative stress in MetS. Overall, the limited α-T bioavailability that was observed in the participants with MetS in the current study reduced plasma and urinary α-CEHC concentrations, possibly by increasing α-T oxidation, increasing α-T, or α-CEHC excretion in feces or trapping α-T in lipid droplets in the steatotic liver or enterocyte. CM, chylomicron; MetS, metabolic syndrome; TG, triacylglyceride; α-CEHC, α-carboxyethyl hydroxychromanol; α-T, α-tocopherol; α-T●, α-tocopheroxyl radical; α-TTP, α-tocopherol transfer protein.
Paper: Metabolic syndrome increases dietary α-tocopherol requirements as assessed using urinary and plasma vitamin E catabolites: a double-blind, crossover clinical trial. Maret G Traber, et al. Am J Clin Nutr. 2017 Mar;105(3):571-579. PMC5320409, F6
Pathway figure: Hypothetical scheme of Alpha-T trafficking and hepatic catabolism and disposition
